Deacylation: reactions of human microbiome metabolites

Source: MiMeDB, the Microbial Metabolites Database

Reactions (main precursor => main product):
CL(10:0/12:0/18:1(11Z)/20:0) => 2-MLCL(10:0/0:0/18:1(11Z)/20:0); enzyme: Cardiolipin-specific deacylase 1, mitochondrial; found in 2 microbes, among them Saccharomyces cerevisiae, Schizosaccharomyces pombe; source RHEA
CL(10:0/12:0/18:1(11Z)/20:1(11Z)) => 2-MLCL(10:0/0:0/18:1(11Z)/20:1(11Z)); enzyme: Cardiolipin-specific deacylase 1, mitochondrial; found in 2 microbes, among them Saccharomyces cerevisiae, Schizosaccharomyces pombe; source RHEA
CL(10:0/12:0/18:1(11Z)/20:1(13Z)) => 2-MLCL(10:0/0:0/18:1(11Z)/20:1(13Z)); enzyme: Cardiolipin-specific deacylase 1, mitochondrial; found in 2 microbes, among them Saccharomyces cerevisiae, Schizosaccharomyces pombe; source RHEA
CL(10:0/12:0/18:1(11Z)/22:0) => 2-MLCL(10:0/0:0/18:1(11Z)/22:0); enzyme: Cardiolipin-specific deacylase 1, mitochondrial; found in 2 microbes, among them Saccharomyces cerevisiae, Schizosaccharomyces pombe; source RHEA
CL(10:0/12:0/18:1(11Z)/22:1(11Z)) => 2-MLCL(10:0/0:0/18:1(11Z)/22:1(11Z)); enzyme: Cardiolipin-specific deacylase 1, mitochondrial; found in 2 microbes, among them Saccharomyces cerevisiae, Schizosaccharomyces pombe; source RHEA
CL(10:0/12:0/18:1(11Z)/22:1(9Z)) => 2-MLCL(10:0/0:0/18:1(11Z)/22:1(9Z)); enzyme: Cardiolipin-specific deacylase 1, mitochondrial; found in 2 microbes, among them Saccharomyces cerevisiae, Schizosaccharomyces pombe; source RHEA
CL(10:0/12:0/18:1(11Z)/24:0) => 2-MLCL(10:0/0:0/18:1(11Z)/24:0); enzyme: Cardiolipin-specific deacylase 1, mitochondrial; found in 2 microbes, among them Saccharomyces cerevisiae, Schizosaccharomyces pombe; source RHEA
CL(10:0/12:0/18:1(11Z)/24:1(11Z)) => 2-MLCL(10:0/0:0/18:1(11Z)/24:1(11Z)); enzyme: Cardiolipin-specific deacylase 1, mitochondrial; found in 2 microbes, among them Saccharomyces cerevisiae, Schizosaccharomyces pombe; source RHEA
CL(10:0/12:0/18:1(11Z)/24:1(9Z)) => 2-MLCL(10:0/0:0/18:1(11Z)/24:1(9Z)); enzyme: Cardiolipin-specific deacylase 1, mitochondrial; found in 2 microbes, among them Saccharomyces cerevisiae, Schizosaccharomyces pombe; source RHEA
CL(10:0/12:0/18:1(11Z)/26:0) => 2-MLCL(10:0/0:0/18:1(11Z)/26:0); enzyme: Cardiolipin-specific deacylase 1, mitochondrial; found in 2 microbes, among them Saccharomyces cerevisiae, Schizosaccharomyces pombe; source RHEA
CL(10:0/12:0/18:1(11Z)/26:1(11Z)) => 2-MLCL(10:0/0:0/18:1(11Z)/26:1(11Z)); enzyme: Cardiolipin-specific deacylase 1, mitochondrial; found in 2 microbes, among them Saccharomyces cerevisiae, Schizosaccharomyces pombe; source RHEA
CL(10:0/12:0/18:1(11Z)/28:0) => 2-MLCL(10:0/0:0/18:1(11Z)/28:0); enzyme: Cardiolipin-specific deacylase 1, mitochondrial; found in 2 microbes, among them Saccharomyces cerevisiae, Schizosaccharomyces pombe; source RHEA
CL(10:0/12:0/18:1(11Z)/28:1(11Z)) => 2-MLCL(10:0/0:0/18:1(11Z)/28:1(11Z)); enzyme: Cardiolipin-specific deacylase 1, mitochondrial; found in 2 microbes, among them Saccharomyces cerevisiae, Schizosaccharomyces pombe; source RHEA
CL(10:0/12:0/18:1(11Z)/30:0) => 2-MLCL(10:0/0:0/18:1(11Z)/30:0); enzyme: Cardiolipin-specific deacylase 1, mitochondrial; found in 2 microbes, among them Saccharomyces cerevisiae, Schizosaccharomyces pombe; source RHEA
CL(10:0/12:0/18:1(9Z)/20:0) => 2-MLCL(10:0/0:0/18:1(9Z)/20:0); enzyme: Cardiolipin-specific deacylase 1, mitochondrial; found in 2 microbes, among them Saccharomyces cerevisiae, Schizosaccharomyces pombe; source RHEA
CL(10:0/12:0/18:1(9Z)/20:1(11Z)) => 2-MLCL(10:0/0:0/18:1(9Z)/20:1(11Z)); enzyme: Cardiolipin-specific deacylase 1, mitochondrial; found in 2 microbes, among them Saccharomyces cerevisiae, Schizosaccharomyces pombe; source RHEA
CL(10:0/12:0/18:1(9Z)/20:1(13Z)) => 2-MLCL(10:0/0:0/18:1(9Z)/20:1(13Z)); enzyme: Cardiolipin-specific deacylase 1, mitochondrial; found in 2 microbes, among them Saccharomyces cerevisiae, Schizosaccharomyces pombe; source RHEA
CL(10:0/12:0/18:1(9Z)/22:0) => 2-MLCL(10:0/0:0/18:1(9Z)/22:0); enzyme: Cardiolipin-specific deacylase 1, mitochondrial; found in 2 microbes, among them Saccharomyces cerevisiae, Schizosaccharomyces pombe; source RHEA
CL(10:0/12:0/18:1(9Z)/22:1(11Z)) => 2-MLCL(10:0/0:0/18:1(9Z)/22:1(11Z)); enzyme: Cardiolipin-specific deacylase 1, mitochondrial; found in 2 microbes, among them Saccharomyces cerevisiae, Schizosaccharomyces pombe; source RHEA
CL(10:0/12:0/18:1(9Z)/22:1(9Z)) => 2-MLCL(10:0/0:0/18:1(9Z)/22:1(9Z)); enzyme: Cardiolipin-specific deacylase 1, mitochondrial; found in 2 microbes, among them Saccharomyces cerevisiae, Schizosaccharomyces pombe; source RHEA
CL(10:0/12:0/18:1(9Z)/24:0) => 2-MLCL(10:0/0:0/18:1(9Z)/24:0); enzyme: Cardiolipin-specific deacylase 1, mitochondrial; found in 2 microbes, among them Saccharomyces cerevisiae, Schizosaccharomyces pombe; source RHEA
CL(10:0/12:0/18:1(9Z)/24:1(11Z)) => 2-MLCL(10:0/0:0/18:1(9Z)/24:1(11Z)); enzyme: Cardiolipin-specific deacylase 1, mitochondrial; found in 2 microbes; source RHEA
CL(10:0/12:0/18:1(9Z)/24:1(9Z)) => 2-MLCL(10:0/0:0/18:1(9Z)/24:1(9Z)); enzyme: Cardiolipin-specific deacylase 1, mitochondrial; found in 2 microbes, among them Saccharomyces cerevisiae, Schizosaccharomyces pombe; source RHEA
CL(10:0/12:0/18:1(9Z)/26:0) => 2-MLCL(10:0/0:0/18:1(9Z)/26:0); enzyme: Cardiolipin-specific deacylase 1, mitochondrial; found in 2 microbes, among them Saccharomyces cerevisiae, Schizosaccharomyces pombe; source RHEA
CL(10:0/12:0/18:1(9Z)/26:1(11Z)) => 2-MLCL(10:0/0:0/18:1(9Z)/26:1(11Z)); enzyme: Cardiolipin-specific deacylase 1, mitochondrial; found in 2 microbes, among them Saccharomyces cerevisiae, Schizosaccharomyces pombe; source RHEA
CL(10:0/12:0/18:1(9Z)/28:0) => 2-MLCL(10:0/0:0/18:1(9Z)/28:0); enzyme: Cardiolipin-specific deacylase 1, mitochondrial; found in 2 microbes, among them Saccharomyces cerevisiae, Schizosaccharomyces pombe; source RHEA
CL(10:0/12:0/18:1(9Z)/28:1(11Z)) => 2-MLCL(10:0/0:0/18:1(9Z)/28:1(11Z)); enzyme: Cardiolipin-specific deacylase 1, mitochondrial; found in 2 microbes, among them Saccharomyces cerevisiae, Schizosaccharomyces pombe; source RHEA
CL(10:0/12:0/18:1(9Z)/30:0) => 2-MLCL(10:0/0:0/18:1(9Z)/30:0); enzyme: Cardiolipin-specific deacylase 1, mitochondrial; found in 2 microbes, among them Saccharomyces cerevisiae, Schizosaccharomyces pombe; source RHEA
CL(10:0/12:0/20:0/20:0) => 2-MLCL(10:0/0:0/20:0/20:0); enzyme: Cardiolipin-specific deacylase 1, mitochondrial; found in 2 microbes, among them Saccharomyces cerevisiae, Schizosaccharomyces pombe; source RHEA
CL(10:0/12:0/20:0/20:1(11Z)) => 2-MLCL(10:0/0:0/20:0/20:1(11Z)); enzyme: Cardiolipin-specific deacylase 1, mitochondrial; found in 2 microbes, among them Saccharomyces cerevisiae, Schizosaccharomyces pombe; source RHEA
CL(10:0/12:0/20:0/20:1(13Z)) => 2-MLCL(10:0/0:0/20:0/20:1(13Z)); enzyme: Cardiolipin-specific deacylase 1, mitochondrial; found in 2 microbes, among them Saccharomyces cerevisiae, Schizosaccharomyces pombe; source RHEA
CL(10:0/12:0/20:0/22:0) => 2-MLCL(10:0/0:0/20:0/22:0); enzyme: Cardiolipin-specific deacylase 1, mitochondrial; found in 2 microbes, among them Saccharomyces cerevisiae, Schizosaccharomyces pombe; source RHEA
CL(10:0/12:0/20:0/22:1(11Z)) => 2-MLCL(10:0/0:0/20:0/22:1(11Z)); enzyme: Cardiolipin-specific deacylase 1, mitochondrial; found in 2 microbes, among them Saccharomyces cerevisiae, Schizosaccharomyces pombe; source RHEA
CL(10:0/12:0/20:0/22:1(9Z)) => 2-MLCL(10:0/0:0/20:0/22:1(9Z)); enzyme: Cardiolipin-specific deacylase 1, mitochondrial; found in 2 microbes, among them Saccharomyces cerevisiae, Schizosaccharomyces pombe; source RHEA
CL(10:0/12:0/20:0/24:0) => 2-MLCL(10:0/0:0/20:0/24:0); enzyme: Cardiolipin-specific deacylase 1, mitochondrial; found in 2 microbes, among them Saccharomyces cerevisiae, Schizosaccharomyces pombe; source RHEA
CL(10:0/12:0/20:0/24:1(11Z)) => 2-MLCL(10:0/0:0/20:0/24:1(11Z)); enzyme: Cardiolipin-specific deacylase 1, mitochondrial; found in 2 microbes, among them Saccharomyces cerevisiae, Schizosaccharomyces pombe; source RHEA
CL(10:0/12:0/20:0/24:1(9Z)) => 2-MLCL(10:0/0:0/20:0/24:1(9Z)); enzyme: Cardiolipin-specific deacylase 1, mitochondrial; found in 2 microbes, among them Saccharomyces cerevisiae, Schizosaccharomyces pombe; source RHEA
CL(10:0/12:0/20:0/26:0) => 2-MLCL(10:0/0:0/20:0/26:0); enzyme: Cardiolipin-specific deacylase 1, mitochondrial; found in 2 microbes, among them Saccharomyces cerevisiae, Schizosaccharomyces pombe; source RHEA
CL(10:0/12:0/20:0/26:1(11Z)) => 2-MLCL(10:0/0:0/20:0/26:1(11Z)); enzyme: Cardiolipin-specific deacylase 1, mitochondrial; found in 2 microbes, among them Saccharomyces cerevisiae, Schizosaccharomyces pombe; source RHEA
CL(10:0/12:0/20:0/28:0) => 2-MLCL(10:0/0:0/20:0/28:0); enzyme: Cardiolipin-specific deacylase 1, mitochondrial; found in 2 microbes, among them Saccharomyces cerevisiae, Schizosaccharomyces pombe; source RHEA
CL(10:0/12:0/20:0/28:1(11Z)) => 2-MLCL(10:0/0:0/20:0/28:1(11Z)); enzyme: Cardiolipin-specific deacylase 1, mitochondrial; found in 2 microbes, among them Saccharomyces cerevisiae, Schizosaccharomyces pombe; source RHEA
CL(10:0/12:0/20:0/30:0) => 2-MLCL(10:0/0:0/20:0/30:0); enzyme: Cardiolipin-specific deacylase 1, mitochondrial; found in 2 microbes, among them Saccharomyces cerevisiae, Schizosaccharomyces pombe; source RHEA
CL(10:0/12:0/20:1(11Z)/20:1(11Z)) => 2-MLCL(10:0/0:0/20:1(11Z)/20:1(11Z)); enzyme: Cardiolipin-specific deacylase 1, mitochondrial; found in 2 microbes, among them Saccharomyces cerevisiae, Schizosaccharomyces pombe; source RHEA
CL(10:0/12:0/20:1(11Z)/20:1(13Z)) => 2-MLCL(10:0/0:0/20:1(11Z)/20:1(13Z)); enzyme: Cardiolipin-specific deacylase 1, mitochondrial; found in 2 microbes, among them Saccharomyces cerevisiae, Schizosaccharomyces pombe; source RHEA
CL(10:0/12:0/20:1(11Z)/22:0) => 2-MLCL(10:0/0:0/20:1(11Z)/22:0); enzyme: Cardiolipin-specific deacylase 1, mitochondrial; found in 2 microbes, among them Saccharomyces cerevisiae, Schizosaccharomyces pombe; source RHEA
CL(10:0/12:0/20:1(11Z)/22:1(11Z)) => 2-MLCL(10:0/0:0/20:1(11Z)/22:1(11Z)); enzyme: Cardiolipin-specific deacylase 1, mitochondrial; found in 2 microbes, among them Saccharomyces cerevisiae, Schizosaccharomyces pombe; source RHEA
CL(10:0/12:0/20:1(11Z)/22:1(9Z)) => 2-MLCL(10:0/0:0/20:1(11Z)/22:1(9Z)); enzyme: Cardiolipin-specific deacylase 1, mitochondrial; found in 2 microbes, among them Saccharomyces cerevisiae, Schizosaccharomyces pombe; source RHEA
CL(10:0/12:0/20:1(11Z)/24:0) => 2-MLCL(10:0/0:0/20:1(11Z)/24:0); enzyme: Cardiolipin-specific deacylase 1, mitochondrial; found in 2 microbes, among them Saccharomyces cerevisiae, Schizosaccharomyces pombe; source RHEA
CL(10:0/12:0/20:1(11Z)/24:1(11Z)) => 2-MLCL(10:0/0:0/20:1(11Z)/24:1(11Z)); enzyme: Cardiolipin-specific deacylase 1, mitochondrial; found in 2 microbes, among them Saccharomyces cerevisiae, Schizosaccharomyces pombe; source RHEA
CL(10:0/12:0/20:1(11Z)/24:1(9Z)) => 2-MLCL(10:0/0:0/20:1(11Z)/24:1(9Z)); enzyme: Cardiolipin-specific deacylase 1, mitochondrial; found in 2 microbes, among them Saccharomyces cerevisiae, Schizosaccharomyces pombe; source RHEA
CL(10:0/12:0/20:1(11Z)/26:0) => 2-MLCL(10:0/0:0/20:1(11Z)/26:0); enzyme: Cardiolipin-specific deacylase 1, mitochondrial; found in 2 microbes, among them Saccharomyces cerevisiae, Schizosaccharomyces pombe; source RHEA
CL(10:0/12:0/20:1(11Z)/26:1(11Z)) => 2-MLCL(10:0/0:0/20:1(11Z)/26:1(11Z)); enzyme: Cardiolipin-specific deacylase 1, mitochondrial; found in 2 microbes, among them Saccharomyces cerevisiae, Schizosaccharomyces pombe; source RHEA
CL(10:0/12:0/20:1(11Z)/28:0) => 2-MLCL(10:0/0:0/20:1(11Z)/28:0); enzyme: Cardiolipin-specific deacylase 1, mitochondrial; found in 2 microbes, among them Saccharomyces cerevisiae, Schizosaccharomyces pombe; source RHEA
CL(10:0/12:0/20:1(11Z)/28:1(11Z)) => 2-MLCL(10:0/0:0/20:1(11Z)/28:1(11Z)); enzyme: Cardiolipin-specific deacylase 1, mitochondrial; found in 2 microbes, among them Saccharomyces cerevisiae, Schizosaccharomyces pombe; source RHEA
CL(10:0/12:0/20:1(11Z)/30:0) => 2-MLCL(10:0/0:0/20:1(11Z)/30:0); enzyme: Cardiolipin-specific deacylase 1, mitochondrial; found in 2 microbes, among them Saccharomyces cerevisiae, Schizosaccharomyces pombe; source RHEA
CL(10:0/12:0/20:1(13Z)/20:1(11Z)) => 2-MLCL(10:0/0:0/20:1(13Z)/20:1(11Z)); enzyme: Cardiolipin-specific deacylase 1, mitochondrial; found in 2 microbes, among them Saccharomyces cerevisiae, Schizosaccharomyces pombe; source RHEA
CL(10:0/12:0/20:1(13Z)/20:1(13Z)) => 2-MLCL(10:0/0:0/20:1(13Z)/20:1(13Z)); enzyme: Cardiolipin-specific deacylase 1, mitochondrial; found in 2 microbes, among them Saccharomyces cerevisiae, Schizosaccharomyces pombe; source RHEA
CL(10:0/12:0/20:1(13Z)/22:0) => 2-MLCL(10:0/0:0/20:1(13Z)/22:0); enzyme: Cardiolipin-specific deacylase 1, mitochondrial; found in 2 microbes, among them Saccharomyces cerevisiae, Schizosaccharomyces pombe; source RHEA
CL(10:0/12:0/20:1(13Z)/22:1(11Z)) => 2-MLCL(10:0/0:0/20:1(13Z)/22:1(11Z)); enzyme: Cardiolipin-specific deacylase 1, mitochondrial; found in 2 microbes, among them Saccharomyces cerevisiae, Schizosaccharomyces pombe; source RHEA
CL(10:0/12:0/20:1(13Z)/22:1(9Z)) => 2-MLCL(10:0/0:0/20:1(13Z)/22:1(9Z)); enzyme: Cardiolipin-specific deacylase 1, mitochondrial; found in 2 microbes, among them Saccharomyces cerevisiae, Schizosaccharomyces pombe; source RHEA
CL(10:0/12:0/20:1(13Z)/24:0) => 2-MLCL(10:0/0:0/20:1(13Z)/24:0); enzyme: Cardiolipin-specific deacylase 1, mitochondrial; found in 2 microbes, among them Saccharomyces cerevisiae, Schizosaccharomyces pombe; source RHEA
CL(10:0/12:0/20:1(13Z)/24:1(11Z)) => 2-MLCL(10:0/0:0/20:1(13Z)/24:1(11Z)); enzyme: Cardiolipin-specific deacylase 1, mitochondrial; found in 2 microbes, among them Saccharomyces cerevisiae, Schizosaccharomyces pombe; source RHEA
CL(10:0/12:0/20:1(13Z)/24:1(9Z)) => 2-MLCL(10:0/0:0/20:1(13Z)/24:1(9Z)); enzyme: Cardiolipin-specific deacylase 1, mitochondrial; found in 2 microbes, among them Saccharomyces cerevisiae, Schizosaccharomyces pombe; source RHEA
CL(10:0/12:0/20:1(13Z)/26:0) => 2-MLCL(10:0/0:0/20:1(13Z)/26:0); enzyme: Cardiolipin-specific deacylase 1, mitochondrial; found in 2 microbes, among them Saccharomyces cerevisiae, Schizosaccharomyces pombe; source RHEA
CL(10:0/12:0/20:1(13Z)/26:1(11Z)) => 2-MLCL(10:0/0:0/20:1(13Z)/26:1(11Z)); enzyme: Cardiolipin-specific deacylase 1, mitochondrial; found in 2 microbes, among them Saccharomyces cerevisiae, Schizosaccharomyces pombe; source RHEA
CL(10:0/12:0/20:1(13Z)/28:0) => 2-MLCL(10:0/0:0/20:1(13Z)/28:0); enzyme: Cardiolipin-specific deacylase 1, mitochondrial; found in 2 microbes, among them Saccharomyces cerevisiae, Schizosaccharomyces pombe; source RHEA
CL(10:0/12:0/20:1(13Z)/28:1(11Z)) => 2-MLCL(10:0/0:0/20:1(13Z)/28:1(11Z)); enzyme: Cardiolipin-specific deacylase 1, mitochondrial; found in 2 microbes, among them Saccharomyces cerevisiae, Schizosaccharomyces pombe; source RHEA
CL(10:0/12:0/20:1(13Z)/30:0) => 2-MLCL(10:0/0:0/20:1(13Z)/30:0); enzyme: Cardiolipin-specific deacylase 1, mitochondrial; found in 2 microbes, among them Saccharomyces cerevisiae, Schizosaccharomyces pombe; source RHEA
CL(10:0/12:0/22:0/22:0) => 2-MLCL(22:0/22:0/10:0/0:0); enzyme: Cardiolipin-specific deacylase 1, mitochondrial; found in 2 microbes, among them Saccharomyces cerevisiae, Schizosaccharomyces pombe; source RHEA
CL(10:0/12:0/22:0/22:1(11Z)) => 2-MLCL(10:0/0:0/22:0/22:1(11Z)); enzyme: Cardiolipin-specific deacylase 1, mitochondrial; found in 2 microbes, among them Saccharomyces cerevisiae, Schizosaccharomyces pombe; source RHEA
CL(10:0/12:0/22:0/22:1(9Z)) => 2-MLCL(10:0/0:0/22:0/22:1(9Z)); enzyme: Cardiolipin-specific deacylase 1, mitochondrial; found in 2 microbes, among them Saccharomyces cerevisiae, Schizosaccharomyces pombe; source RHEA
CL(10:0/12:0/22:0/24:0) => 2-MLCL(10:0/0:0/22:0/24:0); enzyme: Cardiolipin-specific deacylase 1, mitochondrial; found in 2 microbes, among them Saccharomyces cerevisiae, Schizosaccharomyces pombe; source RHEA
CL(10:0/12:0/22:0/24:1(11Z)) => 2-MLCL(10:0/0:0/22:0/24:1(11Z)); enzyme: Cardiolipin-specific deacylase 1, mitochondrial; found in 2 microbes, among them Saccharomyces cerevisiae, Schizosaccharomyces pombe; source RHEA
CL(10:0/12:0/22:0/24:1(9Z)) => 2-MLCL(10:0/0:0/22:0/24:1(9Z)); enzyme: Cardiolipin-specific deacylase 1, mitochondrial; found in 2 microbes, among them Saccharomyces cerevisiae, Schizosaccharomyces pombe; source RHEA
CL(10:0/12:0/22:0/26:0) => 2-MLCL(10:0/0:0/22:0/26:0); enzyme: Cardiolipin-specific deacylase 1, mitochondrial; found in 2 microbes, among them Saccharomyces cerevisiae, Schizosaccharomyces pombe; source RHEA
CL(10:0/12:0/22:0/26:1(11Z)) => 2-MLCL(10:0/0:0/22:0/26:1(11Z)); enzyme: Cardiolipin-specific deacylase 1, mitochondrial; found in 2 microbes, among them Saccharomyces cerevisiae, Schizosaccharomyces pombe; source RHEA
CL(10:0/12:0/22:0/28:0) => 2-MLCL(10:0/0:0/22:0/28:0); enzyme: Cardiolipin-specific deacylase 1, mitochondrial; found in 2 microbes, among them Saccharomyces cerevisiae, Schizosaccharomyces pombe; source RHEA
CL(10:0/12:0/22:0/28:1(11Z)) => 2-MLCL(10:0/0:0/22:0/28:1(11Z)); enzyme: Cardiolipin-specific deacylase 1, mitochondrial; found in 2 microbes, among them Saccharomyces cerevisiae, Schizosaccharomyces pombe; source RHEA
CL(10:0/12:0/22:1(11Z)/22:1(11Z)) => 2-MLCL(22:1(11Z)/22:1(11Z)/10:0/0:0); enzyme: Cardiolipin-specific deacylase 1, mitochondrial; found in 2 microbes, among them Saccharomyces cerevisiae, Schizosaccharomyces pombe; source RHEA
CL(10:0/12:0/22:1(11Z)/22:1(9Z)) => 2-MLCL(22:1(11Z)/22:1(9Z)/10:0/0:0); enzyme: Cardiolipin-specific deacylase 1, mitochondrial; found in 2 microbes, among them Saccharomyces cerevisiae, Schizosaccharomyces pombe; source RHEA